MNXR107858: naphthalene,NADH:oxygen oxidoreductase (1,2-hydroxylating)

Reaction: NADH + naphthalene + H(+) + O2 = (1R,2S)-1,2-dihydronaphthalene-1,2-diol + NAD(+)
Mass and charge balanced.
EC numbers: 1.14.12.12 (naphthalene 1,2-dioxygenase)

The same reaction in each source database:
- KEGG R02968 (naphthalene,NADH:oxygen oxidoreductase (1,2-hydroxylating)): Naphthalene + Oxygen + NADH + H+ <=> cis-1,2-Dihydronaphthalene-1,2-diol + NAD+
- MetaCyc NAPHTHALENE-12-DIOXYGENASE-RXN: H+ + naphthalene + dioxygen + NADH => (1R,2S)-1,2-dihydronaphthalene-1,2-diol + NAD+
- Rhea 19173: naphthalene + NADH + O2 + H(+) = (1R,2S)-1,2-dihydronaphthalene-1,2-diol + NAD(+)
- ModelSEED rxn02125 (naphthalene,NADH:oxygen oxidoreductase (1,2-hydroxylating); NDO; R02968; naphthalene 1,2-dioxygenase; naphthalene dioxygenase; naphthalene oxygenase): NADH + O2 + H+ + Naphthalene = NAD + cis-1,2-Dihydronaphthalene-1,2-diol
